EC 3.4.21.B30: UmuD protein (BRENDA) (part 2 of 2)
Reaction: involved in UV protection and mutation. Essential for induced (or SOS) mutagenesis. May modify the DNA replication machinery to allow bypass synthesis across a damaged template

Chaurasiya, K.R.; Ruslie, C.; Silva, M.C.; Voortman, L.; Nevin, P.; Lone, S.; Beuning, P.J.; Williams, M.C. Polymerase manager protein UmuD directly regulates Escherichia coli DNA polymerase III alpha binding to ssDNA (2013), Nucleic Acids Res., 41, 8959-8968.
Organisms: Escherichia coli
Natural substrates and products: enzyme UmuD does not bind DNA. the enzyme UmuD interacts with several components of DNA polymerase III, including the polymerase subunit alpha, the beta clamp and the proofreading subunit epsilon, homology modeling and protein-protein docking analysis, overview. It interacts with the alpha subunit of DNA polymerase III at two distinct binding sites, one of which is adjacent to the single-stranded DNA-binding site. Enzyme UmuD specifically inhibits binding of DNA polymerase III alpha to ssDNA, UmuD residues D91 and G92 are involved in this interaction, molecular modeling, overview; UmuD + H2O -> UmuD' + ? (auto-cleavage of UmuD to UmuD')
Substrates and products: enzyme UmuD does not bind DNA
Function: metabolism (competition between enzyme UmuD and ssDNA for DNA polymerase III alpha binding is a distinct mechanism for polymerase exchange); physiological function (the protein UmuD is extensively involved in modulating cellular responses to DNA damage and may play a role in DNA polymerase exchange for damage tolerance. The polymerase manager protein UmuD directly regulates Escherichia coli DNA polymerase III alpha binding to ssDNA)
Variants: D91K (site-directed mutagenesis, the mutation abolishes the interaction between the enzyme and the DNA polymerase III alpha subunit); G92K (site-directed mutagenesis, the mutation abolishes the interaction between the enzyme and the DNA polymerase III alpha subunit)
pH optimum: 7.5 (assay at)
Temperature optimum: 37 °C (assay at)
Cloning: gene umuD, recombinant expression of wild-type and mutant enzymes in Escherichia coli strain BL21 (DE3)
Names used: UmuD